Possible Homo sapiens genes, matched automatically to the figure's text: PSD, PC, PEMT, PGP, CRLS1

Caption: Synthesis of Phospholipids in association of ER to mitochondria. The endoplasmic reticulum (ER) and mitochondria share many proteins and lipids. The phospholipids of the mitochondria are supplied from the ER or synthesized and degraded within the mitochondria. Phospholipids, phosphatidic acid (PA), phosphatidylserine (PS), and phosphatidylinositol (PI) from the ER membrane, move into mitochondrial membranes via the mitochondrial-associated membrane (MAM). Cardiolipin Highlight the synthesis pathway for and its remodeling process, including enzymes like TAM41, PGPS1, iPLA2, CRLS1, and Taz. Abbreviations: PITPs; phosphatidylinositol transfer proteins, CDS; CDP-diacylglycerol synthase, PGP; phosphatidylglycerophosphate phosphatase, PGPS1; phsophatidylgylcerophosphate synthase1, CRLS1; cardiolipin synthase1, PSD; phosphatidylserine decarboxylase, PEMT; phosphatidylethanolamine N-methyltransferase, PSS1/2; phosphatidylserine synthase 1/2, VAP; vesicle-associated membrane protein-associated protein, iPLA2; calcium independent phospholipase 2-gamma), Taz; tafazzin. CDP-DAG; cytidine diphosphate diacylglycerol, PGP; phosphatidyl-glycerophosphate, PMME; phosphatidyl mono-methylethanolamine, PDME; phosphatidyl di-methylethanolamine
Paper: Role of cardiolipin in skeletal muscle function and its therapeutic implications. Youngbum Yoo, et al. Cell Commun Signal. 2025;23(NA). PMC11749404, F1
Pathway figure: Synthesis of Phospholipids in association of ER to mitochondria
